ODE bounds submodel (SBML model, repository matthiaskoenig/sbmlutils)

Diauxic Growth Model
Description
Dynamic Flux Balance Analysis of Diauxic Growth in Escherichia coli
The key variables in the mathematical model of the metabolic network are the glucose concentration (Glcxt), the acetate concentration (Ac), the biomass concentration (X), and the oxygen concentration (O2) in the gas phase.
This file has been produced by Matthias Koenig.
Copyright © 2017 Matthias Koenig
Redistribution and use of any part of this model, with or without modification, are permitted provided that the following conditions are met:
Redistributions of this SBML file must retain the above copyright notice, this list of conditions and the following disclaimer.
Redistributions in a different form must reproduce the above copyright notice, this list of conditions and the following disclaimer in the documentation and/or other materials provided with the distribution.

Compartments: bioreactor (size 1)

Species
- glucose: symbol Glcxt; initial 10.8

Rules and equations
- ub_vGlcxt = Vmax_vGlcxt * Glcxt / (Km_vGlcxt + Glcxt)

Parameters
dt (fba timestep) = 0.1 3600*second; Vmax_vGlcxt = 15 10^-3 mole 3600*second^-1 gram^-1; Km_vGlcxt = 0.015 10^-3 mole litre^-1